Reactions recorded in ECMDB (Escherichia coli K-12 MG1655)

Adenosine triphosphate + N5-Formyl-H4F <=> ADP + Phosphate + 5,10-Methenyltetrahydrofolate (R02301)
Water + L-Prolinylglycine => Glycine + L-Proline (PMID 21988831)
Xanthosine 5-triphosphate + Water + 2'-Deoxyinosine triphosphate <=> Xanthylic acid + Pyrophosphate + DIMP (R02720)
tRNA precursor + 2 Cytidine triphosphate + Adenosine triphosphate + tRNA with a 3' cytidine + tRNA with a 3' CC end <=> tRNA with a 3' CCA end + 3 Pyrophosphate (R09382)
Ethylenediamine + alpha-Ketoglutarate + 4-Aminobutyraldehyde <=> 1-Pyrroline + L-Glutamate + Water (R10064)
trans-2,3-Dehydroacyl-CoA + NADP <=> trans,trans-2,3,4,5-Tetradehydroacyl-CoA + NADPH + Hydrogen ion (R04319)
2 L-Glutamate + NADP + Ammonia + Water <=> L-Glutamine + alpha-Ketoglutarate + NADPH + Hydrogen ion (R00114)
S-Adenosylmethionine + DNA adenine <=> S-Adenosylhomocysteine + DNA 6-methylaminopurine (R02961)
Formyl-L-methionyl peptide + Water <=> Formic acid + Methionyl peptide (R05635)
2 S-Adenosylmethionine + Uroporphyrinogen III + Precorrin-1 <=> 2 S-Adenosylhomocysteine + Precorrin 2 (R03194)
Trehalose + Water <=> b-D-Glucose + alpha-D-Glucose (R00010, R06103)
3-Dehydro-L-gulonate + NAD + NADP <=> 2,3-Diketo-L-gulonate + NADH + NADPH + Hydrogen ion (R02637, R02639)
Dihydroneopterin triphosphate + Water => Dihydroneopterin monophosphate + Hydrogen ion + Pyrophosphate (PMID 21988831)
Adenosine triphosphate + Gluconic acid <=> 6-Phosphogluconic acid + ADP + Hydrogen ion (R01737; PMID 22102590, 21988831)
Mannitol 1-phosphate + NAD <=> Fructose 6-phosphate + NADH + Hydrogen ion (R00758)
L-Tryptophan + Water + 2-Aminoacrylic acid + 2-Iminopropanoate <=> Indole + Pyruvic acid + Ammonia (R00673)
Acetyl-CoA + dTDP-D-Fucosamine <=> Coenzyme A + dTDP-4-acetamido-4,6-dideoxy-alpha-D-galactose (R10142)
dTDP-D-Fucosamine + alpha-Ketoglutarate <=> 4,6-Dideoxy-4-oxo-dTDP-D-glucose + L-Glutamate (R04438)
N-Acetyl-D-glucosaminyldiphospho-di-trans,octa-cis-undecaprenol <=> Uridine 5'-diphosphate (R04477)
Phosphatidylcholine + Water <=> Carboxylate + 2-Acylglycerophosphocholine (R01314)
1-Acyl-sn-glycero-3-phosphocholine + Water <=> Glycerophosphocholine + Carboxylate (R07291)
5-Methyltetrahydrofolic acid + NAD + NADP <=> 5,10-Methylene-THF + NADH + NADPH + Hydrogen ion (R01224, R07168)
Reduced acceptor + Hydrogen peroxide <=> Acceptor + Water + Oxygen (R03532)
Adenosine triphosphate + Biotin + Apo-[acetyl-CoA:carbon-dioxide ligase (ADP-forming)] <=> Adenosine monophosphate + Pyrophosphate + [Acetyl-CoA:carbon-dioxide ligase (ADP-forming)] (R04562)
Adenosine triphosphate + [Isocitrate dehydrogenase (NADP+)] <=> ADP + [Isocitrate dehydrogenase (NADP+)] phosphate (R04401)
Aromatic amino acid + alpha-Ketoglutarate <=> Aromatic oxo acid + L-Glutamate (R03120)
ADP + (6S)-6-beta-hydroxy-1,4,5,6-tetrahydronicotinamide-adenine dinucleotide + (6S)-6beta-Hydroxy-1,4,5,6-tetrahydronicotinamide-adenine dinucleotide phosphate <=> Adenosine monophosphate + Phosphate + NADH + NADPH (R10267)
Adenosine 3',5'-diphosphate + Water <=> Adenosine monophosphate + Phosphate (R00188)
Purine nucleoside + Phosphate + Purine deoxyribonucleoside <=> Purine + Ribose-1-phosphate + Deoxyribose 1-phosphate (R08368)
Phosphoserine + O-Phospho-D-serine + Water <=> L-Serine + D-Serine + Phosphate (R00582, R02853)
L-Carnitinyl-CoA <=> (E)-4-(Trimethylammonio)but-2-enoyl-CoA + Water (R10675)
(E)-4-(Trimethylammonio)but-2-enoyl-CoA + L-Carnitine + 4-Trimethylammoniobutanoyl-CoA <=> Crotonobetaine + L-Carnitinyl-CoA + gamma-Butyrobetaine (R10643)
NAD + 2-Amino-3-oxo-4-phosphonooxybutyrate + O-Phospho-4-hydroxy-L-threonine <=> 3-Amino-2-oxopropyl phosphate + Carbon dioxide + NADH + Hydrogen ion (R05837)
Adenosine triphosphate + L-Ribulose + D-Ribulose <=> ADP + L-Ribulose 5-phosphate + D-Ribulose 5-phosphate (R01526, R02439)
3-Isopropylmalate + Isopropylmaleate + Water <=> 2-Isopropylmalic acid (R10170)
3-Isopropylmalate + NAD + 2-Isopropyl-3-oxosuccinate <=> Ketoleucine + Carbon dioxide + NADH + Hydrogen ion (R10052)
Uridine triphosphate + [Protein-PII] <=> Pyrophosphate + Uridylyl-[protein-PII] (R04733)
S-(2-Hydroxyacyl)glutathione + Water <=> Glutathione + 2-Hydroxy carboxylate (R04090)
Acetyl-CoA + beta-D-Galactoside <=> Coenzyme A + 6-Acetyl-beta-D-galactoside (R02616)
S-(Hydroxymethyl)glutathione + NAD + NADP <=> S-Formylglutathione + NADH + NADPH + Hydrogen ion (R06983, R07140)
L-Proline + NAD + NADP <=> (S)-1-pyrroline-5-carboxylate + NADH + NADPH + Hydrogen ion (R01248, R01251)
7-Deaza-7-carboxyguanine + Ammonia + Adenosine triphosphate <=> 7-Cyano-7-carbaguanine + ADP + Phosphate + Water (R09978)
D-Ribulose 5-phosphate <=> Xylulose 5-phosphate (R01529; PMID 22102590, 21988831)
Tetrahydropteridine + NAD + NADP <=> 6,7-Dihydropteridine + NADH + NADPH + Hydrogen ion (R07354, R07355)
Adenosine triphosphate + Dephospho-CoA <=> 2'-(5-Triphosphoribosyl)-3'-dephospho-CoA + Adenine (R09675)
2'-(5-Triphosphoribosyl)-3'-dephospho-CoA <=> Pyrophosphate (R10706)
Acetyl-CoA + Citric acid <=> Acetic acid + (3S)-Citryl-CoA (R01323)
(3S)-Citryl-CoA <=> Acetyl-CoA + Oxalacetic acid (R00354)
Adenosine triphosphate + Acetic acid + Citrate (pro-3S)-lyase (thiol form) <=> Adenosine monophosphate + Pyrophosphate + Citrate (pro-3S)-lyase (acetyl form) (R04449)
2 S-Adenosylmethionine <=> S-Adenosylhomocysteine + 2 L-Methionine + 5'-Deoxyadenosine (R10645)
Adenosine triphosphate + L-Aspartic acid + L-Glutamine + Water + Ammonia <=> Adenosine monophosphate + Pyrophosphate + L-Asparagine + L-Glutamate (R00578)
2-Phospho-D-glyceric acid + 2,3-Diphosphoglyceric acid <=> 3-Phospho-D-glycerate (R01518)
Pectin + Water <=> Methanol + Pectic acid (R02362, R06250)
2 S-Adenosylmethionine + Reduced acceptor <=> S-Adenosylhomocysteine + 2 L-Methionine + 5'-Deoxyadenosine (R10652)
Ammonia + Water + Acceptor <=> Hydroxylamine + Reduced acceptor (R00284)
Alkanesulfonate + FMNH + Oxygen <=> Aldehyde + Flavin Mononucleotide + Sulfite + Water (R07210)
NADH + NADPH + Hydrogen ion + Quinone <=> NAD + NADP + Hydroquinone (R07358, R07359)
Ureidoacrylate peracid + Water + Carbamic acid + (Z)-2-Methyl-ureidoacrylate peracid <=> Peroxyaminoacrylate + Carbon dioxide + Ammonia + (Z)-2-Methyl-peroxyaminoacrylate (R09948)
Uracil + FMNH + Oxygen + Thymine <=> Ureidoacrylate peracid + Flavin Mononucleotide + (Z)-2-Methyl-ureidoacrylate peracid (R09936)
Adenylsuccinic acid + SAICAR <=> Fumaric acid + Adenosine monophosphate + AICAR (R01083)